# HCF-1 complex

Organism: Homo sapiens
Source: CORUM
Purification: anti tag coimmunoprecipitation
Reference: PMID 12670868

HCF-1 can regulate transcription, both positively and negatively, through selective modulation of chromatin structure. Since the authors did not specify HSP90A, we used HSP90AA1.

Subunits (18):
- OGT (O-linked N-acetylglucosamine (GlcNAc) transferase): UDP-N-acetylglucosamine--peptide N-acetylglucosaminyltransferase 110 kDa subunit
- HDAC1 (histone deacetylase 1): Histone deacetylase 1
- HSP90AA1 (heat shock protein 90 alpha family class A member 1): Heat shock protein HSP 90-alpha
- SIN3B (SIN3 transcription regulator family member B): Paired amphipathic helix protein Sin3b
- SETD1A (SET domain containing 1A, histone lysine methyltransferase): Histone-lysine N-methyltransferase SETD1A
- SAP30 (Sin3A associated protein 30): Histone deacetylase complex subunit SAP30
- HDAC2 (histone deacetylase 2): Histone deacetylase 2
- HSPA4 (heat shock protein family A (Hsp70) member 4): Heat shock 70 kDa protein 4
- RBBP4 (RB binding protein 4, chromatin remodeling factor): Histone-binding protein RBBP4
- HSPA5 (heat shock protein family A (Hsp70) member 5): Endoplasmic reticulum chaperone BiP
- SUDS3 (SIN3A corepressor complex component SDS3): Sin3 histone deacetylase corepressor complex component SDS3
- HCFC1 (host cell factor C1): Host cell factor 1
- ASH2L (ASH2 like, histone lysine methyltransferase complex subunit): Set1/Ash2 histone methyltransferase complex subunit ASH2
- SIN3A (SIN3 transcription regulator family member A): Paired amphipathic helix protein Sin3a
- WDR5 (WD repeat domain 5): WD repeat-containing protein 5
- RBBP7 (RB binding protein 7, chromatin remodeling factor): Histone-binding protein RBBP7
- HSPA8 (heat shock protein family A (Hsp70) member 8): Heat shock cognate 71 kDa protein
- SP1 (Sp1 transcription factor): Transcription factor Sp1

Synonyms: HCF-1-associated protein complex
Functions: cell morphogenesis; cytokinesis; division septum assembly; histone deacetylase activity; nucleus; DNA topological change; regulation of DNA-templated transcription; cell growth; histone methyltransferase activity; chromosome organization; regulation of RNA biosynthetic process
